Tricholomic acid (cpd05213) in ModelSEED biochemistry

formula C5H8N2O4, charge 0, mass 160.0; SMILES [NH3+][C@H](C(=O)[O-])[C@@H]1CC(=O)NO1; InChIKey NTHMUJMQOXQYBR-OKKQSCSOSA-N

Synonyms: (2S)-amino[(5S)-3-oxoisoxazolidin-5-yl]acetate; (2S)-amino[(5S)-3-oxoisoxazolidin-5-yl]acetic acid; alpha-Amino-3-oxo-5-isoxazolidineacetic acid; tricholomate

KEGG C08298; MetaCyc CPD-23412

Formed in:
- (3R)-3,N5-dihydroxy-L-glutamine => H2O + Tricholomic acid (rxn59356)
Consumed in:
- O2 + Tricholomic acid + Reduced flavin <=> 2 H2O + 2 H+ + Flavin + ibotenate (rxn57578)